Curated chemical-gene interactions, Comparative Toxicogenomics Database
Organism: Rattus norvegicus

The compound results in increased activity of protein:
- Casp3, Casp8, Casp9 (PMID 27255387)

Effects on cell and tissue processes:
- the compound results in increased activation of cysteine-type endopeptidase activity involved in apoptotic process, in Hepatocytes (PMID 27255387)
- the compound results in increased positive regulation of cell death, in Hepatocytes (PMID 27255387)
- the compound results in increased reactive nitrogen species metabolic process, in Hepatocytes (PMID 27255387)

Compound: pentedrone (MeSH C572410)
